RHEA:34015: ergosta-5,7-dien-3betabeta-ol + NADPH + O2 + H(+) = ergosterol + NADP(+) + 2 H2O

Left side:
- ergosta-5,7-dien-3betabeta-ol [ergosta-5,7-dien-3β-ol]: CHEBI:66918; formula C28H46O, charge 0; SMILES CC(C)[C@@H](C)CC[C@@H](C)[C@H]1CC[C@H]2C3=CC=C4C[C@@H](O)CC[C@]4(C)[C@H]3CC[C@]12C
- NADPH [NADPH(4−)]: CHEBI:57783; formula C21H26N7O17P3, charge -4; SMILES NC(=O)C1=CN([C@@H]2O[C@H](COP(=O)([O-])OP(=O)([O-])OC[C@H]3O[C@@H](n4cnc5c(N)ncnc54)[C@H](OP(=O)([O-])[O-])[C@@H]3O)[C@@H](O)[C@H]2O)C=CC1
- O2 [dioxygen]: CHEBI:15379; formula O2, charge 0; SMILES O=O
- H(+) [hydron]: CHEBI:15378; formula H, charge 1; SMILES [H+]
Right side:
- ergosterol: CHEBI:16933; formula C28H44O, charge 0; SMILES CC(C)[C@@H](C)/C=C/[C@@H](C)[C@H]1CC[C@H]2C3=CC=C4C[C@@H](O)CC[C@]4(C)[C@H]3CC[C@]12C
- NADP(+) [NADP(3−)]: CHEBI:58349; formula C21H25N7O17P3, charge -3; SMILES NC(=O)c1ccc[n+]([C@@H]2O[C@H](COP(=O)([O-])OP(=O)([O-])OC[C@H]3O[C@@H](n4cnc5c(N)ncnc54)[C@H](OP(=O)([O-])[O-])[C@@H]3O)[C@@H](O)[C@H]2O)c1
- 2 x H2O [water]: CHEBI:15377; formula H2O, charge 0; SMILES O
Reaction SMILES (left to right): [H][C@@]12CC[C@]([H])([C@H](C)CC[C@H](C)C(C)C)[C@@]1(C)CC[C@@]1([H])/C2=C\C=C2\C[C@@H](O)CC[C@@]21C.NC(=O)C1=CN([C@@H]2O[C@H](COP(=O)([O-])OP(=O)([O-])OC[C@H]3O[C@@H](N4C=NC5=C4N=CN=C5N)[C@H](OP(=O)([O-])[O-])[C@@H]3O)[C@@H](O)[C@H]2O)C=CC1.O=O.[H+]>>[H][C@@]12CC[C@]([H])([C@H](C)/C=C/[C@H](C)C(C)C)[C@@]1(C)CC[C@@]1([H])/C2=C\C=C2\C[C@@H](O)CC[C@@]21C.NC(=O)C1=CC=C[N+]([C@@H]2O[C@H](COP(=O)([O-])OP(=O)([O-])OC[C@H]3O[C@@H](N4C=NC5=C4N=CN=C5N)[C@H](OP(=O)([O-])[O-])[C@@H]3O)[C@@H](O)[C@H]2O)=C1.[H]O[H].[H]O[H]
Status: approved, chemically balanced.

Literature: PMID:16246076
